Curated chemical-gene interactions, Comparative Toxicogenomics Database (part 19 of 72)
Organism: Homo sapiens

- [[Gasoline co-treated with isobutyl alcohol] results in increased abundance of [the compound co-treated with Polycyclic Aromatic Hydrocarbons]] which results in increased expression of EFNB1 mRNA (PMID 29432896)
- [Air Pollutants results in increased abundance of the compound] which results in decreased expression of EFNB2 mRNA (PMID 37586242)
- [[Gasoline co-treated with isobutyl alcohol] results in increased abundance of [the compound co-treated with Polycyclic Aromatic Hydrocarbons]] which results in decreased expression of EFNB2 mRNA (PMID 29432896)
- [Air Pollutants results in increased abundance of the compound] which results in decreased expression of EFR3A mRNA (PMID 37586242)
- 2-methyl-2H-pyrazole-3-carboxylic acid (2-methyl-4-o-tolylazophenyl)amide inhibits the reaction [the compound results in decreased expression of EGFL7 mRNA] (PMID 28655636)
- [Air Pollutants results in increased abundance of the compound] which results in increased expression of EGFL7 mRNA (PMID 37586242)
- AG 1879 inhibits the reaction [the compound results in increased phosphorylation of EGFR protein] (PMID 17028263)
- [Air Pollutants results in increased abundance of the compound] which results in decreased methylation of EGFR promoter (PMID 36442402)
- [Air Pollutants results in increased abundance of the compound] which results in increased expression of EGFR mRNA (PMID 36442402)
- Butylated Hydroxyanisole inhibits the reaction [the compound results in increased phosphorylation of EGFR protein] (PMID 17028263)
- EGFR protein affects the reaction [the compound results in increased secretion of TGFA protein] (PMID 24555532)
- Erlotinib Hydrochloride inhibits the reaction [the compound analog results in increased phosphorylation of EGFR protein] (PMID 28101945)
- [Smoke results in increased abundance of the compound] which results in increased phosphorylation of EGFR protein (PMID 31944254)
- [Air Pollutants results in increased abundance of the compound analog] which results in decreased expression of EGLN3 mRNA (PMID 38156290)
- [Air Pollutants results in increased abundance of the compound] which results in decreased expression of EGLN3 mRNA (PMID 38156290)
- [Air Pollutants results in increased abundance of the compound] which results in increased expression of EGLN3 mRNA (PMID 37586242)
- [Vehicle Emissions results in increased abundance of the compound] which results in increased expression of EGLN3 mRNA (PMID 36877189)
- [Air Pollutants results in increased abundance of the compound analog] which results in increased expression of EGR1 mRNA (PMID 38156290)
- [Air Pollutants results in increased abundance of the compound] which results in increased expression of EGR1 mRNA (PMID 38156290)
- EGR1 protein affects the reaction [the compound results in increased expression of and results in increased phosphorylation of RELA protein] (PMID 29787794)
- EGR1 protein affects the reaction [the compound results in increased expression of IL6 mRNA] (PMID 29787794)
- EGR1 protein affects the reaction [the compound results in increased expression of MUC5AC mRNA] (PMID 29787794)
- EGR1 protein affects the reaction [the compound results in increased phosphorylation of FOS protein] (PMID 29787794)
- EGR1 protein affects the reaction [the compound results in increased phosphorylation of JUN protein] (PMID 29787794)
- EGR1 protein affects the reaction [the compound results in increased secretion of IL6 protein] (PMID 29787794)
- EGR1 protein affects the reaction [the compound results in increased secretion of MUC5AC protein] (PMID 29787794)
- [[Gasoline co-treated with 1-Butanol] results in increased abundance of [the compound co-treated with Polycyclic Aromatic Hydrocarbons]] which results in increased expression of EGR1 mRNA (PMID 29432896)
- [[Gasoline co-treated with Ethanol] results in increased abundance of [the compound co-treated with Polycyclic Aromatic Hydrocarbons]] which results in increased expression of EGR1 mRNA (PMID 29432896)
- [[Gasoline co-treated with isobutyl alcohol] results in increased abundance of [the compound co-treated with Polycyclic Aromatic Hydrocarbons]] which results in increased expression of EGR1 mRNA (PMID 29432896)
- [Gasoline results in increased abundance of [the compound co-treated with Polycyclic Aromatic Hydrocarbons]] which results in increased expression of EGR1 mRNA (PMID 29432896)
- [Gasoline results in increased abundance of [the compound co-treated with Polycyclic Aromatic Hydrocarbons]] which results in increased expression of EHBP1L1 mRNA (PMID 29432896)
- [Air Pollutants results in increased abundance of the compound analog] which results in decreased expression of EHD1 mRNA (PMID 38156290)
- [Air Pollutants results in increased abundance of the compound] which results in decreased expression of EHD1 mRNA (PMID 38156290)
- [Air Pollutants results in increased abundance of the compound analog] which results in decreased expression of EHD2 mRNA (PMID 38156290)
- [Air Pollutants results in increased abundance of the compound] which results in decreased expression of EHD2 mRNA (PMID 38156290)
- [[Gasoline co-treated with Ethanol] results in increased abundance of [the compound co-treated with Polycyclic Aromatic Hydrocarbons]] which results in increased expression of EHD2 mRNA (PMID 29432896)
- [Air Pollutants results in increased abundance of the compound] which results in increased expression of EHF mRNA (PMID 37586242)
- [Air Pollutants results in increased abundance of the compound] which results in decreased expression of EHHADH mRNA (PMID 37586242)
- [Air Pollutants results in increased abundance of the compound] which results in increased expression of EHMT1 mRNA (PMID 37586242)
- [Vehicle Emissions results in increased abundance of the compound] which results in increased expression of EHMT1 mRNA (PMID 36877189)
- [Vehicle Emissions results in increased abundance of the compound] which results in increased expression of EHMT2 mRNA (PMID 36877189)
- [Air Pollutants results in increased abundance of the compound] which results in decreased expression of EI24 mRNA (PMID 37586242)
- [Vehicle Emissions results in increased abundance of the compound] which results in increased expression of EI24 mRNA (PMID 36877189)
- [Air Pollutants results in increased abundance of the compound] which results in decreased expression of EID1 mRNA (PMID 37586242)
- [Air Pollutants results in increased abundance of the compound] which results in decreased expression of EID2 mRNA (PMID 37586242)
- [Air Pollutants results in increased abundance of the compound] which results in decreased expression of EID2B mRNA (PMID 37586242)
- [Air Pollutants results in increased abundance of the compound analog] which results in increased expression of EID3 mRNA (PMID 38156290)
- [Air Pollutants results in increased abundance of the compound] which results in increased expression of EID3 mRNA (PMID 38156290)
- [Air Pollutants results in increased abundance of the compound] which results in increased expression of EIF1 mRNA (PMID 38156290)
- [[Gasoline co-treated with 1-Butanol] results in increased abundance of [the compound co-treated with Polycyclic Aromatic Hydrocarbons]] which results in increased expression of EIF1 mRNA (PMID 29432896)
- [[Gasoline co-treated with Ethanol] results in increased abundance of [the compound co-treated with Polycyclic Aromatic Hydrocarbons]] which results in increased expression of EIF1 mRNA (PMID 29432896)
- [Gasoline results in increased abundance of [the compound co-treated with Polycyclic Aromatic Hydrocarbons]] which results in increased expression of EIF1 mRNA (PMID 29432896)
- [Air Pollutants results in increased abundance of the compound] which results in decreased expression of EIF1AX mRNA (PMID 37586242)
- [Air Pollutants results in increased abundance of the compound] which results in decreased expression of EIF1AY mRNA (PMID 37586242)
- [Vehicle Emissions results in increased abundance of the compound] which results in increased expression of EIF1AY mRNA (PMID 36877189)
- [Air Pollutants results in increased abundance of the compound] which results in decreased expression of EIF1B mRNA (PMID 37586242)
- [Air Pollutants results in increased abundance of the compound] which results in increased expression of EIF1B mRNA (PMID 38200189)
- [Air Pollutants results in increased abundance of the compound] which results in decreased expression of EIF2A mRNA (PMID 37586242)
- [Air Pollutants results in increased abundance of the compound] which results in decreased expression of EIF2AK3 mRNA (PMID 37586242)
- hyperoside inhibits the reaction [the compound results in increased phosphorylation of EIF2AK3 protein] (PMID 38848825)
- [Air Pollutants results in increased abundance of the compound] which results in decreased expression of EIF2AK4 mRNA (PMID 37586242)
- [[Gasoline co-treated with Ethanol] results in increased abundance of [the compound co-treated with Polycyclic Aromatic Hydrocarbons]] which results in decreased expression of EIF2B2 mRNA (PMID 29432896)
- [Air Pollutants results in increased abundance of the compound] which results in decreased expression of EIF2B3 mRNA (PMID 37586242)
- [Air Pollutants results in increased abundance of the compound] which results in decreased expression of EIF2B4 mRNA (PMID 37586242)
- [Air Pollutants results in increased abundance of the compound] which results in decreased expression of EIF2S1 mRNA (PMID 37586242)
- hyperoside inhibits the reaction [the compound results in increased phosphorylation of EIF2S1 protein] (PMID 38848825)
- [Air Pollutants results in increased abundance of the compound] which results in decreased expression of EIF3D mRNA (PMID 35653832, 37586242)
- [[Gasoline co-treated with 1-Butanol] results in increased abundance of [the compound co-treated with Polycyclic Aromatic Hydrocarbons]] which results in increased expression of EIF3D mRNA (PMID 29432896)
- [Vehicle Emissions results in increased abundance of the compound] which affects the expression of EIF3D mRNA (PMID 36877189)
- [Air Pollutants results in increased abundance of the compound] which results in decreased expression of EIF3E mRNA (PMID 37586242)
- [Vehicle Emissions results in increased abundance of the compound] which results in increased expression of EIF3E mRNA (PMID 36877189)
- [Air Pollutants results in increased abundance of the compound] which results in decreased expression of EIF3I mRNA (PMID 37586242)
- [Air Pollutants results in increased abundance of the compound] which results in decreased expression of EIF3J mRNA (PMID 37586242)
- [Vehicle Emissions results in increased abundance of the compound] which results in increased expression of EIF3L mRNA (PMID 36877189)
- [Air Pollutants results in increased abundance of the compound] which results in decreased expression of EIF3M mRNA (PMID 37586242)
- [Vehicle Emissions results in increased abundance of the compound] which results in decreased expression of EIF4A1 mRNA (PMID 36877189)
- [Air Pollutants results in increased abundance of the compound] which results in decreased expression of EIF4A3 mRNA (PMID 37586242)
- [Air Pollutants results in increased abundance of the compound] which results in decreased expression of EIF4E mRNA (PMID 37586242)
- [Air Pollutants results in increased abundance of the compound analog] which results in increased expression of EIF4EBP1 mRNA (PMID 38156290)
- [Vehicle Emissions results in increased abundance of the compound] which affects the expression of EIF4G1 mRNA (PMID 36877189)
- [Vehicle Emissions results in increased abundance of the compound] which results in decreased expression of EIF4H mRNA (PMID 36877189)
- [Air Pollutants results in increased abundance of the compound analog] which results in increased expression of EIF5 mRNA (PMID 38156290)
- [Air Pollutants results in increased abundance of the compound] which results in increased expression of EIF5 mRNA (PMID 38156290)
- [Vehicle Emissions results in increased abundance of the compound] which results in increased expression of EIF5 mRNA (PMID 36877189)
- [Air Pollutants results in increased abundance of the compound] which results in increased expression of EIF5A mRNA (PMID 34015297)
- [Air Pollutants results in increased abundance of the compound] which results in decreased expression of EIF5A2 mRNA (PMID 37586242)
- [Air Pollutants results in increased abundance of the compound] which results in decreased expression of EIF5B mRNA (PMID 37586242)
- 2-methyl-2H-pyrazole-3-carboxylic acid (2-methyl-4-o-tolylazophenyl)amide inhibits the reaction [the compound results in increased expression of EIF6 mRNA] (PMID 28655636)
- [[Gasoline co-treated with 1-Butanol] results in increased abundance of [the compound co-treated with Polycyclic Aromatic Hydrocarbons]] which results in increased expression of EIF6 mRNA (PMID 29432896)
- [[Gasoline co-treated with Ethanol] results in increased abundance of [the compound co-treated with Polycyclic Aromatic Hydrocarbons]] which results in increased expression of EIF6 mRNA (PMID 29432896)
- [Air Pollutants results in increased abundance of the compound] which results in decreased expression of EIPR1 mRNA (PMID 37586242)
- [Air Pollutants results in increased abundance of the compound analog] which results in increased expression of ELAC1 mRNA (PMID 38156290)
- [Air Pollutants results in increased abundance of the compound] which results in increased expression of ELAPOR1 mRNA (PMID 37586242)
- [Air Pollutants results in increased abundance of the compound analog] which results in decreased expression of ELAVL2 mRNA (PMID 38156290)
- [Air Pollutants results in increased abundance of the compound] which results in decreased expression of ELAVL2 mRNA (PMID 38156290)
- [Air Pollutants results in increased abundance of the compound analog] which results in decreased expression of ELF3 mRNA (PMID 38156290)
- [Air Pollutants results in increased abundance of the compound] which results in decreased expression of ELF3 mRNA (PMID 38156290)
- [Air Pollutants results in increased abundance of the compound] which results in increased expression of ELF3 mRNA (PMID 37586242)
- [[Gasoline co-treated with Ethanol] results in increased abundance of [the compound co-treated with Polycyclic Aromatic Hydrocarbons]] which results in increased expression of ELF3 mRNA (PMID 29432896)
- [Air Pollutants results in increased abundance of the compound] which results in decreased expression of ELFN2 mRNA (PMID 38156290)
- [Air Pollutants results in increased abundance of the compound] which results in increased expression of ELK4 mRNA (PMID 38156290)
- [Air Pollutants results in increased abundance of the compound] which results in increased expression of ELL mRNA (PMID 37586242)
- [[Gasoline co-treated with 1-Butanol] results in increased abundance of [the compound co-treated with Polycyclic Aromatic Hydrocarbons]] which results in increased expression of ELL2 mRNA (PMID 29432896)
- [Vehicle Emissions results in increased abundance of the compound] which results in increased expression of ELMO2 mRNA (PMID 36877189)
- [Air Pollutants results in increased abundance of the compound] which results in decreased expression of ELMO3 mRNA (PMID 38156290)
- [[Gasoline co-treated with 1-Butanol] results in increased abundance of [the compound co-treated with Polycyclic Aromatic Hydrocarbons]] which results in increased expression of ELMO3 mRNA (PMID 29432896)
- [[Gasoline co-treated with Ethanol] results in increased abundance of [the compound co-treated with Polycyclic Aromatic Hydrocarbons]] which results in increased expression of ELMO3 mRNA (PMID 29432896)
- [Air Pollutants results in increased abundance of the compound] which results in increased expression of ELN mRNA (PMID 37586242)
- [Air Pollutants results in increased abundance of the compound] which results in decreased expression of ELOB mRNA (PMID 38156290)
- [Air Pollutants results in increased abundance of the compound] which results in decreased expression of ELOC mRNA (PMID 37586242)
- [Air Pollutants results in increased abundance of the compound] which results in decreased expression of ELOVL4 mRNA (PMID 37586242)
- [Air Pollutants results in increased abundance of the compound] which results in increased expression of ELOVL4 mRNA (PMID 38156290)
- [Air Pollutants results in increased abundance of the compound] which results in decreased expression of ELOVL6 mRNA (PMID 37586242, 38156290)
- [[Gasoline co-treated with 1-Butanol] results in increased abundance of [the compound co-treated with Polycyclic Aromatic Hydrocarbons]] which results in decreased expression of ELOVL6 mRNA (PMID 29432896)
- [[Gasoline co-treated with Ethanol] results in increased abundance of [the compound co-treated with Polycyclic Aromatic Hydrocarbons]] which results in decreased expression of ELOVL6 mRNA (PMID 29432896)
- [[Gasoline co-treated with isobutyl alcohol] results in increased abundance of [the compound co-treated with Polycyclic Aromatic Hydrocarbons]] which results in decreased expression of ELOVL6 mRNA (PMID 29432896)
- [Gasoline results in increased abundance of [the compound co-treated with Polycyclic Aromatic Hydrocarbons]] which results in decreased expression of ELOVL6 mRNA (PMID 29432896)
- [Air Pollutants results in increased abundance of the compound] which results in increased expression of ELOVL7 mRNA (PMID 38156290)
- [Vehicle Emissions results in increased abundance of the compound] which results in increased expression of ELP1 mRNA (PMID 36877189)
- [Air Pollutants results in increased abundance of the compound] which results in decreased expression of ELP3 mRNA (PMID 37586242)
- [Air Pollutants results in increased abundance of the compound] which results in decreased expression of ELP4 mRNA (PMID 37586242)
- [[Gasoline co-treated with Ethanol] results in increased abundance of [the compound co-treated with Polycyclic Aromatic Hydrocarbons]] which results in increased expression of ELP6 mRNA (PMID 29432896)
- [[Gasoline co-treated with isobutyl alcohol] results in increased abundance of [the compound co-treated with Polycyclic Aromatic Hydrocarbons]] which results in decreased expression of ELP6 mRNA (PMID 29432896)
- [Vehicle Emissions results in increased abundance of the compound] which results in increased expression of EMB mRNA (PMID 36877189)
- [Air Pollutants results in increased abundance of the compound] which results in increased expression of EMC10 mRNA (PMID 37586242)
- [Air Pollutants results in increased abundance of the compound] which results in decreased expression of EMC2 mRNA (PMID 37586242)
- [Air Pollutants results in increased abundance of the compound] which results in decreased expression of EMC4 mRNA (PMID 37586242)
- [Air Pollutants results in increased abundance of the compound] which results in decreased expression of EMC6 mRNA (PMID 37586242)
- [Air Pollutants results in increased abundance of the compound] which results in decreased expression of EMC8 mRNA (PMID 37586242)
- [Air Pollutants results in increased abundance of the compound] which results in decreased expression of EME1 mRNA (PMID 37586242)
- [Air Pollutants results in increased abundance of the compound] which results in decreased expression of EML1 mRNA (PMID 37586242)
- [Air Pollutants results in increased abundance of the compound] which results in increased expression of EML2 mRNA (PMID 38156290)
- [Air Pollutants results in increased abundance of the compound] which results in decreased expression of EML3 mRNA (PMID 38156290)
- [Air Pollutants results in increased abundance of the compound analog] which results in decreased expression of EMP2 mRNA (PMID 38156290)
- [Air Pollutants results in increased abundance of the compound] which results in decreased expression of EMP2 mRNA (PMID 38156290)
- [Air Pollutants results in increased abundance of the compound analog] which results in decreased expression of EMP3 mRNA (PMID 38156290)
- [Air Pollutants results in increased abundance of the compound] which results in decreased expression of EMP3 mRNA (PMID 38156290)
- [Air Pollutants results in increased abundance of the compound] which results in increased expression of EN1 mRNA (PMID 37586242)
- [Air Pollutants results in increased abundance of the compound] which results in decreased expression of ENDOD1 mRNA (PMID 38156290)
- [Air Pollutants results in increased abundance of the compound analog] which results in decreased expression of ENDOG mRNA (PMID 38156290)
- [Air Pollutants results in increased abundance of the compound] which results in decreased expression of ENDOG mRNA (PMID 38156290)
- [Air Pollutants results in increased abundance of the compound analog] which results in decreased expression of ENG mRNA (PMID 38156290)
- [Air Pollutants results in increased abundance of the compound] which results in decreased expression of ENG mRNA (PMID 38156290)
- [Air Pollutants results in increased abundance of the compound] which results in increased expression of ENG mRNA (PMID 37586242)
- [Air Pollutants results in increased abundance of the compound analog] which results in decreased expression of ENHO mRNA (PMID 38156290)
- [Air Pollutants results in increased abundance of the compound] which results in decreased expression of ENHO mRNA (PMID 38156290)
- [Air Pollutants results in increased abundance of the compound analog] which results in decreased expression of ENO3 mRNA (PMID 38156290)
- [Air Pollutants results in increased abundance of the compound] which results in decreased expression of ENOPH1 mRNA (PMID 37586242)
- 2-methyl-2H-pyrazole-3-carboxylic acid (2-methyl-4-o-tolylazophenyl)amide inhibits the reaction [the compound results in increased expression of ENOX2 mRNA] (PMID 28655636)
- [Vehicle Emissions results in increased abundance of the compound] which results in decreased expression of ENOX2 mRNA (PMID 36877189)
- [Air Pollutants results in increased abundance of the compound] which results in decreased expression of ENPP4 mRNA (PMID 37586242)
- [Vehicle Emissions results in increased abundance of the compound] which results in decreased expression of ENTR1 mRNA (PMID 36877189)
- [Air Pollutants results in increased abundance of the compound] which results in increased expression of ENTREP1 mRNA (PMID 38156290)
- [Air Pollutants results in increased abundance of the compound] which results in decreased expression of ENY2 mRNA (PMID 37586242)
- [Air Pollutants results in increased abundance of the compound] which results in decreased expression of EOGT mRNA (PMID 37586242)
- [Air Pollutants results in increased abundance of the compound] which results in increased expression of EOLA1-DT mRNA (PMID 37586242)
- the compound promotes the reaction [EP300 protein binds to PTGS2 promoter] (PMID 17395887)
- [Air Pollutants results in increased abundance of the compound] which results in increased expression of EPAS1 mRNA (PMID 37586242)
- [[Gasoline co-treated with 1-Butanol] results in increased abundance of [the compound co-treated with Polycyclic Aromatic Hydrocarbons]] which results in increased expression of EPAS1 mRNA (PMID 29432896)
- [[Gasoline co-treated with Ethanol] results in increased abundance of [the compound co-treated with Polycyclic Aromatic Hydrocarbons]] which results in increased expression of EPAS1 mRNA (PMID 29432896)
- [Gasoline results in increased abundance of [the compound co-treated with Polycyclic Aromatic Hydrocarbons]] which results in increased expression of EPAS1 mRNA (PMID 29432896)
- [Air Pollutants results in increased abundance of the compound] which results in increased expression of EPB41 mRNA (PMID 37586242)
- [Air Pollutants results in increased abundance of the compound] which results in decreased expression of EPB41L1 mRNA (PMID 38156290)
- [Air Pollutants results in increased abundance of the compound] which results in increased expression of EPB41L1 mRNA (PMID 37586242)
- [Air Pollutants results in increased abundance of the compound analog] which results in decreased expression of EPB41L4A mRNA (PMID 38156290)
- [Air Pollutants results in increased abundance of the compound] which results in decreased expression of EPB41L4A mRNA (PMID 38156290)
- [Vehicle Emissions results in increased abundance of the compound] which results in decreased expression of EPB41L4A mRNA (PMID 38156290)
- [Air Pollutants results in increased abundance of the compound] which results in decreased expression of EPB41L4A-AS1 mRNA (PMID 37586242)
- [[Gasoline co-treated with 1-Butanol] results in increased abundance of [the compound co-treated with Polycyclic Aromatic Hydrocarbons]] which results in increased expression of EPB41L4A-AS1 mRNA (PMID 29432896)
- [[Gasoline co-treated with Ethanol] results in increased abundance of [the compound co-treated with Polycyclic Aromatic Hydrocarbons]] which results in increased expression of EPB41L4A-AS1 mRNA (PMID 29432896)
- [Gasoline results in increased abundance of [the compound co-treated with Polycyclic Aromatic Hydrocarbons]] which results in increased expression of EPB41L4A-AS1 mRNA (PMID 29432896)
- [Air Pollutants results in increased abundance of the compound] which results in decreased expression of EPC2 mRNA (PMID 37586242)
- [[Gasoline co-treated with 1-Butanol] results in increased abundance of [the compound co-treated with Polycyclic Aromatic Hydrocarbons]] which results in increased expression of EPCAM mRNA (PMID 29432896)
- [Gasoline results in increased abundance of [the compound co-treated with Polycyclic Aromatic Hydrocarbons]] which results in increased expression of EPCAM mRNA (PMID 29432896)
- [Air Pollutants results in increased abundance of the compound] which results in decreased expression of EPDR1 mRNA (PMID 37586242)
- [Air Pollutants results in increased abundance of the compound analog] which results in increased expression of EPGN mRNA (PMID 38156290)
- [Air Pollutants results in increased abundance of the compound] which results in increased expression of EPGN mRNA (PMID 38156290)
- [Smoke results in increased abundance of the compound] which results in increased expression of EPGN mRNA (PMID 31944254)
- [Air Pollutants results in increased abundance of the compound] which results in increased expression of EPHA2 mRNA (PMID 38156290)
- [[Gasoline co-treated with 1-Butanol] results in increased abundance of [the compound co-treated with Polycyclic Aromatic Hydrocarbons]] which results in increased expression of EPHA2 mRNA (PMID 29432896)
- [Air Pollutants results in increased abundance of the compound] which results in decreased expression of EPHB4 mRNA (PMID 38156290)
- [Air Pollutants results in increased abundance of the compound analog] which results in decreased expression of EPHB6 mRNA (PMID 38156290)
- [Air Pollutants results in increased abundance of the compound] which results in decreased expression of EPHB6 mRNA (PMID 38156290)
- [Air Pollutants results in increased abundance of the compound] which results in increased expression of EPHX1 mRNA (PMID 37586242)
- [[Gasoline co-treated with Ethanol] results in increased abundance of [the compound co-treated with Polycyclic Aromatic Hydrocarbons]] which results in decreased expression of EPM2AIP1 mRNA (PMID 29432896)
- [Air Pollutants results in increased abundance of the compound analog] which results in decreased expression of EPN3 mRNA (PMID 38156290)
- [Air Pollutants results in increased abundance of the compound] which results in decreased expression of EPN3 mRNA (PMID 38156290)
- [Air Pollutants results in increased abundance of the compound] which results in increased expression of EPN3 mRNA (PMID 37586242)
- [Air Pollutants results in increased abundance of the compound] which results in decreased expression of EPOR mRNA (PMID 38156290)
- [Air Pollutants results in increased abundance of the compound] which results in increased expression of EPPK1 mRNA (PMID 37586242)
- [Air Pollutants results in increased abundance of the compound] which results in decreased expression of EPS15 mRNA (PMID 37586242)
- [Vehicle Emissions results in increased abundance of the compound] which results in decreased expression of EPS15L1 mRNA (PMID 36877189)
- [Air Pollutants results in increased abundance of the compound] which results in decreased expression of EPS8 mRNA (PMID 37586242)
- [Air Pollutants results in increased abundance of the compound] which results in decreased expression of EPS8L2 mRNA (PMID 38156290)
- [Air Pollutants results in increased abundance of the compound analog] which results in decreased expression of EPSTI1 mRNA (PMID 38156290)
- [Air Pollutants results in increased abundance of the compound] which results in decreased expression of EPSTI1 mRNA (PMID 38156290)
- [Air Pollutants results in increased abundance of the compound] which results in decreased methylation of EQTN gene (PMID 28843141)
- [Air Pollutants results in increased abundance of the compound] which results in decreased expression of ERAP2 mRNA (PMID 38156290)
- [Air Pollutants results in increased abundance of the compound] which results in decreased methylation of ERBB2 gene (PMID 36442402)
- [Air Pollutants results in increased abundance of the compound] which results in increased expression of ERBB2 mRNA (PMID 36442402)
- [Air Pollutants results in increased abundance of the compound] which results in decreased expression of ERBB3 mRNA (PMID 38156290)
- [Air Pollutants results in increased abundance of the compound] which results in decreased methylation of ERBB3 promoter (PMID 36442402)
- [Air Pollutants results in increased abundance of the compound] which results in increased expression of ERBB3 mRNA (PMID 36442402, 37586242)
- [Vehicle Emissions results in increased abundance of the compound] which results in increased expression of ERBB3 mRNA (PMID 36877189)

Compound: Particulate Matter (MeSH D052638)
